Functional roles, each with the reactions it catalyses.

Phospholipase A1 precursor (EC 3.1.1.32, EC 3.1.1.4)
  H2O + 1,2-didodecanoyl-sn-glycerol 3-phosphate <=> H+ + ddca + 2-dodecanoyl-sn-glycerol 3-phosphate (rxn09123)
  H2O + 1,2-ditetradecanoyl-sn-glycerol 3-phosphate <=> H+ + Myristic acid + 2-tetradecanoyl-sn-glycerol 3-phosphate (rxn09124)
  H2O + 1,2-ditetradec-7-enoyl-sn-glycerol 3-phosphate <=> H+ + tetradecenoate + 2-tetradec-7-enoyl-sn-glycerol 3-phosphate (rxn09125)
  H2O + 1,2-dihexadecanoyl-sn-glycerol 3-phosphate <=> H+ + Palmitate + 2-hexadecanoyl-sn-glycerol 3-phosphate (rxn09126)
  H2O + 1,2-dihexadec-9-enoyl-sn-glycerol 3-phosphate <=> H+ + hexadecenoate + 2-hexadec-9-enoyl-sn-glycerol 3-phosphate (rxn09127)
  H2O + 1,2-dioctadecanoyl-sn-glycerol 3-phosphate <=> H+ + ocdca + 2-octadecanoyl-sn-glycerol 3-phosphate (rxn09128)
  H2O + 1,2-dioctadec-11-enoyl-sn-glycerol 3-phosphate <=> H+ + octadecenoate + 2-octadec-11-enoyl-sn-glycerol 3-phosphate (rxn09129)
  H2O + phosphatidylethanolamine didodecanoyl <=> H+ + ddca + 2-Acyl-sn-glycero-3-phosphoethanolamine dodecanoyl (rxn09130)
  H2O + phosphatidylethanolamine ditetradecanoyl <=> H+ + Myristic acid + 2-Acyl-sn-glycero-3-phosphoethanolamine tetradecanoyl (rxn09131)
  H2O + phosphatidylethanolamine ditetradec-7-enoyl <=> H+ + tetradecenoate + 2-Acyl-sn-glycero-3-phosphoethanolamine tetradec-7-enoyl (rxn09132)
  H2O + phosphatidylethanolamine dihexadecanoyl <=> H+ + Palmitate + 2-Acyl-sn-glycero-3-phosphoethanolamine (n-C16:0) (rxn09133)
  H2O + phosphatidylethanolamine dihexadec-9enoyl <=> H+ + hexadecenoate + 2-Acyl-sn-glycero-3-phosphoethanolamine hexadec-9-enoyl (rxn09134)
  H2O + phosphatidylethanolamine dioctadecanoyl <=> H+ + ocdca + 2-Acyl-sn-glycero-3-phosphoethanolamine (n-C18:0) (rxn09135)
  H2O + phosphatidylethanolamine dioctadec-11-enoyl <=> H+ + octadecenoate + 2-Acyl-sn-glycero-3-phosphoethanolamine octadec-11-enoyl (rxn09136)
  H2O + Phosphatidylglycerol didodecanoyl <=> H+ + ddca + 2-Acyl-sn-glycero-3-phosphoglycerol dodecanoyl (rxn09137)
  H2O + Phosphatidylglycerol ditetradecanoyl <=> H+ + Myristic acid + 2-Acyl-sn-glycero-3-phosphoglycerol tetradecanoyl (rxn09138)
  H2O + Phosphatidylglycerol ditetradec-7-enoyl <=> H+ + tetradecenoate + 2-Acyl-sn-glycero-3-phosphoglycerol tetradec-7-enoyl (rxn09139)
  H2O + Phosphatidylglycerol dihexadecanoyl <=> H+ + Palmitate + 2-Acyl-sn-glycero-3-phosphoglycerol hexadecanoyl (rxn09140)
  H2O + Phosphatidylglycerol dihexadec-9-enoyl <=> H+ + hexadecenoate + 2-Acyl-sn-glycero-3-phosphoglycerol hexadec-9-enoyl (rxn09141)
  H2O + Phosphatidylglycerol dioctadecanoyl <=> H+ + ocdca + 2-Acyl-sn-glycero-3-phosphoglycerol octadecanoyl (rxn09142)
  H2O + Phosphatidylglycerol dioctadec-11-enoyl <=> H+ + octadecenoate + 2-Acyl-sn-glycero-3-phosphoglycerol octadec-11-enoyl (rxn09143)
  H2O + 1,2-didodecanoyl-sn-glycerol 3-phosphate <=> 2 H+ + ddca + 1-dodecanoyl-sn-glycerol 3-phosphate (rxn09144)
  H2O + 1,2-ditetradecanoyl-sn-glycerol 3-phosphate <=> 2 H+ + Myristic acid + 1-tetradecanoyl-sn-glycerol 3-phosphate (rxn09145)
  H2O + 1,2-ditetradec-7-enoyl-sn-glycerol 3-phosphate <=> H+ + tetradecenoate + 1-tetradec-7-enoyl-sn-glycerol 3-phosphate (rxn09146)
  H2O + 1,2-dihexadecanoyl-sn-glycerol 3-phosphate <=> H+ + Palmitate + 1-hexadecanoyl-sn-glycerol 3-phosphate (rxn09147)
  H2O + 1,2-dihexadec-9-enoyl-sn-glycerol 3-phosphate <=> H+ + hexadecenoate + 1-hexadec-9-enoyl-sn-glycerol 3-phosphate (rxn09148)
  H2O + 1,2-dioctadecanoyl-sn-glycerol 3-phosphate <=> 2 H+ + ocdca + 1-octadecanoyl-sn-glycerol 3-phosphate (rxn09149)
  H2O + 1,2-dioctadec-11-enoyl-sn-glycerol 3-phosphate <=> H+ + octadecenoate + 1-octadec-11-enoyl-sn-glycerol 3-phosphate (rxn09150)
  H2O + phosphatidylethanolamine didodecanoyl <=> H+ + ddca + 1-Acyl-sn-glycero-3-phosphoethanolamine dodecanoyl (rxn09151)
  H2O + phosphatidylethanolamine ditetradecanoyl <=> H+ + Myristic acid + 1-Acyl-sn-glycero-3-phosphoethanolamine tetradecanoyl (rxn09152)
  H2O + phosphatidylethanolamine ditetradec-7-enoyl <=> H+ + tetradecenoate + 1-Acyl-sn-glycero-3-phosphoethanolamine tetradec-7-enoyl (rxn09153)
  H2O + phosphatidylethanolamine dihexadecanoyl <=> H+ + Palmitate + 1-Acyl-sn-glycero-3-phosphoethanolamine hexadecanoyl (rxn09154)
  H2O + phosphatidylethanolamine dihexadec-9enoyl <=> H+ + hexadecenoate + 1-Acyl-sn-glycero-3-phosphoethanolamine hexadec-9-enoyl (rxn09155)
  H2O + phosphatidylethanolamine dioctadecanoyl <=> 3 H+ + ocdca + L-2-Lysophosphatidylethanolamine (rxn09156)
  H2O + phosphatidylethanolamine dioctadec-11-enoyl <=> H+ + L-2-Lysophosphatidylethanolamine + octadecenoate (rxn09157)
  H2O + Phosphatidylglycerol didodecanoyl <=> H+ + ddca + 1-Acyl-sn-glycero-3-phosphoglycerol dodecanoyl (rxn09158)
  H2O + Phosphatidylglycerol ditetradecanoyl <=> H+ + Myristic acid + 1-Acyl-sn-glycero-3-phosphoglycerol tetradecanoyl (rxn09159)
  H2O + Phosphatidylglycerol ditetradec-7-enoyl <=> H+ + tetradecenoate + 1-Acyl-sn-glycero-3-phosphoglycerol tetradec-7-enoyl (rxn09160)
  H2O + Phosphatidylglycerol dihexadecanoyl <=> H+ + Palmitate + 1-Acyl-sn-glycero-3-phosphoglycerol hexadecanoyl (rxn09161)
  H2O + Phosphatidylglycerol dihexadec-9-enoyl <=> H+ + hexadecenoate + 1-Acyl-sn-glycero-3-phosphoglycerol hexadec-9-enoyl (rxn09162)
  H2O + Phosphatidylglycerol dioctadecanoyl <=> H+ + ocdca + 1-Acyl-sn-glycero-3-phosphoglycerol octadecanoyl (rxn09163)
  H2O + Phosphatidylglycerol dioctadec-11-enoyl <=> H+ + octadecenoate + 1-Acyl-sn-glycero-3-phosphoglycerol octadec-11-enoyl (rxn09164)
Lysophospholipase (EC 3.1.1.5)
  H2O + 1-dodecanoyl-sn-glycerol 3-phosphate => H+ + Glycerol-3-phosphate + ddca (rxn08796)
  H2O + 1-tetradecanoyl-sn-glycerol 3-phosphate => H+ + Glycerol-3-phosphate + Myristic acid (rxn08797)
  H2O + 1-tetradec-7-enoyl-sn-glycerol 3-phosphate <=> 2 H+ + Glycerol-3-phosphate + tetradecenoate (rxn08798)
  H2O + 1-hexadecanoyl-sn-glycerol 3-phosphate <=> 2 H+ + Glycerol-3-phosphate + Palmitate (rxn08799)
  H2O + 1-hexadec-9-enoyl-sn-glycerol 3-phosphate <=> 2 H+ + Glycerol-3-phosphate + hexadecenoate (rxn08800)
  H2O + 1-octadecanoyl-sn-glycerol 3-phosphate => H+ + Glycerol-3-phosphate + ocdca (rxn08801)
  H2O + 1-octadec-11-enoyl-sn-glycerol 3-phosphate <=> 2 H+ + Glycerol-3-phosphate + octadecenoate (rxn08802)
  H2O + 1-Acyl-sn-glycero-3-phosphoethanolamine dodecanoyl <=> H+ + Glycerophosphoethanolamine + ddca (rxn08803)
  H2O + 1-Acyl-sn-glycero-3-phosphoethanolamine tetradecanoyl <=> H+ + Glycerophosphoethanolamine + Myristic acid (rxn08804)
  H2O + 1-Acyl-sn-glycero-3-phosphoethanolamine tetradec-7-enoyl <=> H+ + Glycerophosphoethanolamine + tetradecenoate (rxn08805)
  H2O + 1-Acyl-sn-glycero-3-phosphoethanolamine hexadecanoyl <=> H+ + Palmitate + Glycerophosphoethanolamine (rxn08806)
  H2O + 1-Acyl-sn-glycero-3-phosphoethanolamine hexadec-9-enoyl <=> H+ + Glycerophosphoethanolamine + hexadecenoate (rxn08807)
  H2O + H+ + L-2-Lysophosphatidylethanolamine <=> Glycerophosphoethanolamine + ocdca (rxn08808)
  H2O + L-2-Lysophosphatidylethanolamine <=> H+ + Glycerophosphoethanolamine + octadecenoate (rxn08809)
  H2O + 1-Acyl-sn-glycero-3-phosphoglycerol dodecanoyl <=> H+ + ddca + Glycerophosphoglycerol (rxn08810)
  H2O + 1-Acyl-sn-glycero-3-phosphoglycerol tetradecanoyl <=> H+ + Glycerophosphoglycerol + Myristic acid (rxn08811)
  H2O + 1-Acyl-sn-glycero-3-phosphoglycerol tetradec-7-enoyl <=> H+ + Glycerophosphoglycerol + tetradecenoate (rxn08812)
  H2O + 1-Acyl-sn-glycero-3-phosphoglycerol hexadecanoyl <=> H+ + Palmitate + Glycerophosphoglycerol (rxn08813)
  H2O + 1-Acyl-sn-glycero-3-phosphoglycerol hexadec-9-enoyl <=> H+ + Glycerophosphoglycerol + hexadecenoate (rxn08814)
  H2O + 1-Acyl-sn-glycero-3-phosphoglycerol octadecanoyl <=> H+ + ocdca + Glycerophosphoglycerol (rxn08815)
  H2O + 1-Acyl-sn-glycero-3-phosphoglycerol octadec-11-enoyl <=> H+ + Glycerophosphoglycerol + octadecenoate (rxn08816)
  H2O + 2-dodecanoyl-sn-glycerol 3-phosphate <=> 2 H+ + Glycerol-3-phosphate + ddca (rxn08817)
  H2O + 2-tetradecanoyl-sn-glycerol 3-phosphate <=> 2 H+ + Glycerol-3-phosphate + Myristic acid (rxn08818)
  H2O + 2-tetradec-7-enoyl-sn-glycerol 3-phosphate <=> 2 H+ + Glycerol-3-phosphate + tetradecenoate (rxn08819)
  H2O + 2-hexadecanoyl-sn-glycerol 3-phosphate <=> 2 H+ + Glycerol-3-phosphate + Palmitate (rxn08820)
  H2O + 2-hexadec-9-enoyl-sn-glycerol 3-phosphate <=> 2 H+ + Glycerol-3-phosphate + hexadecenoate (rxn08821)
  H2O + 2-octadecanoyl-sn-glycerol 3-phosphate <=> 2 H+ + Glycerol-3-phosphate + ocdca (rxn08822)
  H2O + 2-octadec-11-enoyl-sn-glycerol 3-phosphate <=> 2 H+ + Glycerol-3-phosphate + octadecenoate (rxn08823)
  H2O + 2-Acyl-sn-glycero-3-phosphoethanolamine dodecanoyl <=> H+ + Glycerophosphoethanolamine + ddca (rxn08838)
  H2O + 2-Acyl-sn-glycero-3-phosphoethanolamine tetradecanoyl <=> H+ + Glycerophosphoethanolamine + Myristic acid (rxn08839)
  H2O + 2-Acyl-sn-glycero-3-phosphoethanolamine tetradec-7-enoyl <=> H+ + Glycerophosphoethanolamine + tetradecenoate (rxn08840)
  H2O + 2-Acyl-sn-glycero-3-phosphoethanolamine (n-C16:0) <=> H+ + Palmitate + Glycerophosphoethanolamine (rxn08841)
  H2O + 2-Acyl-sn-glycero-3-phosphoethanolamine hexadec-9-enoyl <=> H+ + Glycerophosphoethanolamine + hexadecenoate (rxn08842)
  H2O + 2-Acyl-sn-glycero-3-phosphoethanolamine (n-C18:0) <=> H+ + Glycerophosphoethanolamine + ocdca (rxn08843)
  H2O + 2-Acyl-sn-glycero-3-phosphoethanolamine octadec-11-enoyl <=> H+ + Glycerophosphoethanolamine + octadecenoate (rxn08844)
  H2O + 2-Acyl-sn-glycero-3-phosphoglycerol dodecanoyl <=> H+ + ddca + Glycerophosphoglycerol (rxn08845)
  H2O + 2-Acyl-sn-glycero-3-phosphoglycerol tetradecanoyl <=> H+ + Glycerophosphoglycerol + Myristic acid (rxn08846)
  H2O + 2-Acyl-sn-glycero-3-phosphoglycerol tetradec-7-enoyl <=> H+ + Glycerophosphoglycerol + tetradecenoate (rxn08847)
  H2O + 2-Acyl-sn-glycero-3-phosphoglycerol hexadecanoyl <=> H+ + Palmitate + Glycerophosphoglycerol (rxn08848)
  H2O + 2-Acyl-sn-glycero-3-phosphoglycerol hexadec-9-enoyl <=> H+ + Glycerophosphoglycerol + hexadecenoate (rxn08849)
  H2O + 2-Acyl-sn-glycero-3-phosphoglycerol octadecanoyl <=> H+ + ocdca + Glycerophosphoglycerol (rxn08850)
  H2O + 2-Acyl-sn-glycero-3-phosphoglycerol octadec-11-enoyl <=> H+ + Glycerophosphoglycerol + octadecenoate (rxn08851)
Lysophospholipase L2 (EC 3.1.1.5)
  H2O + 1-dodecanoyl-sn-glycerol 3-phosphate => H+ + Glycerol-3-phosphate + ddca (rxn08796)
  H2O + 1-tetradecanoyl-sn-glycerol 3-phosphate => H+ + Glycerol-3-phosphate + Myristic acid (rxn08797)
  H2O + 1-tetradec-7-enoyl-sn-glycerol 3-phosphate <=> 2 H+ + Glycerol-3-phosphate + tetradecenoate (rxn08798)
  H2O + 1-hexadecanoyl-sn-glycerol 3-phosphate <=> 2 H+ + Glycerol-3-phosphate + Palmitate (rxn08799)
  H2O + 1-hexadec-9-enoyl-sn-glycerol 3-phosphate <=> 2 H+ + Glycerol-3-phosphate + hexadecenoate (rxn08800)
  H2O + 1-octadecanoyl-sn-glycerol 3-phosphate => H+ + Glycerol-3-phosphate + ocdca (rxn08801)
  H2O + 1-octadec-11-enoyl-sn-glycerol 3-phosphate <=> 2 H+ + Glycerol-3-phosphate + octadecenoate (rxn08802)
  H2O + 1-Acyl-sn-glycero-3-phosphoethanolamine dodecanoyl <=> H+ + Glycerophosphoethanolamine + ddca (rxn08803)
  H2O + 1-Acyl-sn-glycero-3-phosphoethanolamine tetradecanoyl <=> H+ + Glycerophosphoethanolamine + Myristic acid (rxn08804)
  H2O + 1-Acyl-sn-glycero-3-phosphoethanolamine tetradec-7-enoyl <=> H+ + Glycerophosphoethanolamine + tetradecenoate (rxn08805)
  H2O + 1-Acyl-sn-glycero-3-phosphoethanolamine hexadecanoyl <=> H+ + Palmitate + Glycerophosphoethanolamine (rxn08806)
  H2O + 1-Acyl-sn-glycero-3-phosphoethanolamine hexadec-9-enoyl <=> H+ + Glycerophosphoethanolamine + hexadecenoate (rxn08807)
  H2O + H+ + L-2-Lysophosphatidylethanolamine <=> Glycerophosphoethanolamine + ocdca (rxn08808)
  H2O + L-2-Lysophosphatidylethanolamine <=> H+ + Glycerophosphoethanolamine + octadecenoate (rxn08809)
  H2O + 1-Acyl-sn-glycero-3-phosphoglycerol dodecanoyl <=> H+ + ddca + Glycerophosphoglycerol (rxn08810)
  H2O + 1-Acyl-sn-glycero-3-phosphoglycerol tetradecanoyl <=> H+ + Glycerophosphoglycerol + Myristic acid (rxn08811)
  H2O + 1-Acyl-sn-glycero-3-phosphoglycerol tetradec-7-enoyl <=> H+ + Glycerophosphoglycerol + tetradecenoate (rxn08812)
  H2O + 1-Acyl-sn-glycero-3-phosphoglycerol hexadecanoyl <=> H+ + Palmitate + Glycerophosphoglycerol (rxn08813)
  H2O + 1-Acyl-sn-glycero-3-phosphoglycerol hexadec-9-enoyl <=> H+ + Glycerophosphoglycerol + hexadecenoate (rxn08814)
  H2O + 1-Acyl-sn-glycero-3-phosphoglycerol octadecanoyl <=> H+ + ocdca + Glycerophosphoglycerol (rxn08815)
  H2O + 1-Acyl-sn-glycero-3-phosphoglycerol octadec-11-enoyl <=> H+ + Glycerophosphoglycerol + octadecenoate (rxn08816)
  H2O + 2-dodecanoyl-sn-glycerol 3-phosphate <=> 2 H+ + Glycerol-3-phosphate + ddca (rxn08817)
  H2O + 2-tetradecanoyl-sn-glycerol 3-phosphate <=> 2 H+ + Glycerol-3-phosphate + Myristic acid (rxn08818)
  H2O + 2-tetradec-7-enoyl-sn-glycerol 3-phosphate <=> 2 H+ + Glycerol-3-phosphate + tetradecenoate (rxn08819)
  H2O + 2-hexadecanoyl-sn-glycerol 3-phosphate <=> 2 H+ + Glycerol-3-phosphate + Palmitate (rxn08820)
  H2O + 2-hexadec-9-enoyl-sn-glycerol 3-phosphate <=> 2 H+ + Glycerol-3-phosphate + hexadecenoate (rxn08821)
  H2O + 2-octadecanoyl-sn-glycerol 3-phosphate <=> 2 H+ + Glycerol-3-phosphate + ocdca (rxn08822)
  H2O + 2-octadec-11-enoyl-sn-glycerol 3-phosphate <=> 2 H+ + Glycerol-3-phosphate + octadecenoate (rxn08823)
  H2O + 2-Acyl-sn-glycero-3-phosphoethanolamine dodecanoyl <=> H+ + Glycerophosphoethanolamine + ddca (rxn08838)
  H2O + 2-Acyl-sn-glycero-3-phosphoethanolamine tetradecanoyl <=> H+ + Glycerophosphoethanolamine + Myristic acid (rxn08839)
  H2O + 2-Acyl-sn-glycero-3-phosphoethanolamine tetradec-7-enoyl <=> H+ + Glycerophosphoethanolamine + tetradecenoate (rxn08840)
  H2O + 2-Acyl-sn-glycero-3-phosphoethanolamine (n-C16:0) <=> H+ + Palmitate + Glycerophosphoethanolamine (rxn08841)
  H2O + 2-Acyl-sn-glycero-3-phosphoethanolamine hexadec-9-enoyl <=> H+ + Glycerophosphoethanolamine + hexadecenoate (rxn08842)
  H2O + 2-Acyl-sn-glycero-3-phosphoethanolamine (n-C18:0) <=> H+ + Glycerophosphoethanolamine + ocdca (rxn08843)
  H2O + 2-Acyl-sn-glycero-3-phosphoethanolamine octadec-11-enoyl <=> H+ + Glycerophosphoethanolamine + octadecenoate (rxn08844)
  H2O + 2-Acyl-sn-glycero-3-phosphoglycerol dodecanoyl <=> H+ + ddca + Glycerophosphoglycerol (rxn08845)
  H2O + 2-Acyl-sn-glycero-3-phosphoglycerol tetradecanoyl <=> H+ + Glycerophosphoglycerol + Myristic acid (rxn08846)
  H2O + 2-Acyl-sn-glycero-3-phosphoglycerol tetradec-7-enoyl <=> H+ + Glycerophosphoglycerol + tetradecenoate (rxn08847)
  H2O + 2-Acyl-sn-glycero-3-phosphoglycerol hexadecanoyl <=> H+ + Palmitate + Glycerophosphoglycerol (rxn08848)
  H2O + 2-Acyl-sn-glycero-3-phosphoglycerol hexadec-9-enoyl <=> H+ + Glycerophosphoglycerol + hexadecenoate (rxn08849)
  H2O + 2-Acyl-sn-glycero-3-phosphoglycerol octadecanoyl <=> H+ + ocdca + Glycerophosphoglycerol (rxn08850)
  H2O + 2-Acyl-sn-glycero-3-phosphoglycerol octadec-11-enoyl <=> H+ + Glycerophosphoglycerol + octadecenoate (rxn08851)

The SEED subsystem above is Triacylglycerol metabolism.
Class: Fatty Acids, Lipids, and Isoprenoids > Triacylglycerols